SBML model, repository sybila/biodivine-boolean-models: Cholesterol Regulatory Pathway (part 2 of 2)

Publication: PMID 19025648

BACKGROUND: Qualitative dynamics of small gene regulatory networks have been studied in quite some details both with synchronous and asynchronous analysis. However, both methods have their drawbacks: synchronous analysis leads to spurious attractors and asynchronous analysis lacks computational efficiency, which is a problem to simulate large networks. We addressed this question through the analysis of a major biosynthesis pathway. Indeed the cholesterol synthesis pathway plays a pivotal role in dislypidemia and, ultimately, in cancer through intermediates such as mevalonate, farnesyl pyrophosphate and geranyl geranyl pyrophosphate, but no dynamic model of this pathway has been proposed until now. RESULTS: We set up a computational framework to dynamically analyze large biological networks. This framework associates a classical and computationally efficient synchronous Boolean analysis with a newly introduced method based on Markov chains, which identifies spurious cycles among the results of the synchronous simulation. Based on this method, we present here the results of the analysis of the cholesterol biosynthesis pathway and its physiological regulation by the Sterol Response Element Binding Proteins (SREBPs), as well as the modeling of the action of statins, inhibitor drugs, on this pathway. The in silico experiments show the blockade of the cholesterol endogenous synthesis by statins and its regulation by SREPBs, in full agreement with the known biochemical features of the pathway. CONCLUSION: We believe that the method described here to identify spurious cycles opens new routes to compute large and biologically relevant models, thanks to the computational efficiency of synchronous simulation. Furthermore, to the best of our knowledge, we present here the first dynamic systems biology model of the human cholesterol pathway and several of its key regulatory control elements, hoping it would provide a good basis to perform in silico experiments and confront the resulting properties with published and experimental data. The model of the cholesterol pathway and its regulation, along with Boolean formulae used for simulation are available on our web site http://Bioinformaticsu613.free.fr. Graphical results of the simulation are also shown online. The SBML model is available in the BioModels database http://www.ebi.ac.uk/biomodels/ with submission ID: MODEL0568648427.

- Lanosterol: symbol S_25; initial 0; levels 0-1. Lanosterol Molecular Formula: C
- HMG_CoA_Reductase_RNA: symbol S_26; initial 0; levels 0-1. Transcript of: HMGCR ? 3-hydroxy-3-methylglutaryl-CoA reductase [Homo sapiens]
- HMG_CoA_Synthase_gene: symbol S_27; initial 0; levels 0-1. Two genes to produce the two HMG synthase proteins which function in the mitochondria or cytoplasm: HMGCS2 ? 3-hydroxy-3-methylglutaryl-CoA synthase 2 (mitochondr
- Mevalonyl_pyrophosphate: symbol S_28; initial 0; levels 0-1. 5-diphosphomevalonic acid Molecular Formula: C
- Acetyl_CoA: symbol S_29; initial 0; levels 0-1. Acetyl Coenzyme A Molecular Formula:
- Cyp51_RNA: symbol S_30; initial 0; levels 0-1. Transcript of CYP51A1 cytochrome P450, family 51, subfamily A, polypeptide 1 [&nbs
- Farnesyl_pyrophosphate: symbol S_31; initial 0; levels 0-1. farnesyl pyrophosphate Molecular Formula: C
- Squaline: symbol S_32; initial 0; levels 0-1. Squalene Molecular Formula: C
- Acetyl_CoA_acetyltransferase_gene: symbol S_33; initial 0; levels 0-1. Gene that transcribes acetyl coenzyme A transferase. There are two forms of acetyl coenzyme A transferase, mitochondrial and cytosolic. Mitochondrial: ACAT1
- FPP_Synthase_gene: symbol S_34; initial 0; levels 0-1. FDPS farnesyl diphosphate synthase [ Homo sapiens (human) ], Gene ID: 2224

Logical rules
- Acetoacetyl_CoA: level 1 if S_29 = 1 and S_8 = 1; otherwise 0
   inputs: Acetyl_CoA_acetyltransferase (activates), Acetyl_CoA (activates)
   Acetyl CoA and acteyl CoA acetyltransferase activate Acetoacetyl CoA [1].
- HMG_CoA_Reductase_gene: level 1 if S_13 = 1; otherwise 0
   inputs: mSREBP (activates)
   Mature SREBP activates HMG CoA reductase gene [1].
- Geranyl_pyrophosphate: level 1 if S_4 = 1 or S_21 = 1; otherwise 0
   inputs: Dimethyl_allyl_pyrophosphate (activates), Isopentenyl_pyrophosphate (activates)
   Dimethyl allyl pyrophosphate and isopentenyl pyrophosphate activate geranyl pyrophosphate [1].
- Isopentenyl_pyrophosphate: level 1 if S_28 = 1; otherwise 0
   inputs: Mevalonyl_pyrophosphate (activates)
   Mevalonyl pyrophosphate actives isopentenyl pyrophosphate [1].
- Cyp51: level 1 if S_30 = 1; otherwise 0
   inputs: Cyp51_RNA (activates)
   The cyp 51 mRNA activates the cyp 51 protein [1].
- HMG_CoA_Synthase_RNA: level 1 if S_27 = 1; otherwise 0
   inputs: HMG_CoA_Synthase_gene (activates)
   HMG synthase gene activates HMG CoA synthase RNA [1].
- Statins: level 1 if S_7 = 1; otherwise 0
   inputs: Statins (activates)
   Statins activate themselves in this model [1].
- Acetyl_CoA_acetyltransferase: level 1 if S_17 = 1; otherwise 0
   inputs: Acetyl_CoA_acetyltransferase_RNA (activates)
   Acetyl_CoA_acetyltransferase_RNA positively regulates Acetyl_CoA_acetyltransferase [1, 2, 3, 4]
- Insig_SREBP_SCAP: level 1 if not (S_14 = 1); otherwise 0
   inputs: Cholesterol (inhibits)
   Cholesterol is a negative regulator of Insig SREBP-SCAP [1].
- HMG_CoA_Synthase: level 1 if S_6 = 1; otherwise 0
   inputs: HMG_CoA_Synthase_RNA (activates)
   HMG CoA synthase RNA activates HMG CoA synthase [1].
- SREBP_SCAP: level 1 if S_9 = 1 and not (S_7 = 1); otherwise 0
   inputs: Insig_SREBP_SCAP (activates), Statins (inhibits)
   Insig SREBP-SCAP activates SREBP-SCAP; statins inactivate SREBP-SCAP and dominate over insig SREBP-SCAP [1].
- Cyp51_gene: level 1 if S_13 = 1; otherwise 0
   inputs: mSREBP (activates)
   Mature SREBP activates the cyp 51 gene [1].
- mSREBP: level 1 if S_15 = 1; otherwise 0
   inputs: pSREBP (activates)
   Premature SREBP activates mature SREBP [1].
- Cholesterol: level 1 if S_16 = 1 or S_23 = 1; otherwise 0
   inputs: Desmosterol (activates), Septdehydrocholesterol (activates)
   Desmosterol or sepdehydrocholesterol activate cholesterol [1].
- pSREBP: level 1 if S_11 = 1; otherwise 0
   inputs: SREBP_SCAP (activates)
   SREBP SCAP activates premature SREBP [1].
- Desmosterol: level 1 if S_25 = 1; otherwise 0
   inputs: Lanosterol (activates)
   Lanosterol activates desmosterol [1].
- Acetyl_CoA_acetyltransferase_RNA: level 1 if S_33 = 1; otherwise 0
   inputs: Acetyl_CoA_acetyltransferase_gene (activates)
   Acetyl CoA acetyltransferase gene activates its mRNA product [1].
- FPP_Synthase: level 1 if S_22 = 1; otherwise 0
   inputs: FPP_Synthase_RNA (activates)
   FPP synthase RNA activates FPP synthase [1]
- HMG_CoA: level 1 if S_1 = 1 and S_29 = 1 and S_10 = 1; otherwise 0
   inputs: Acetyl_CoA (activates), Acetoacetyl_CoA (activates), HMG_CoA_Synthase (activates)
   Acetoacetyl CoA activates HMG CoA when acetyl CoA and HMG CoA synthase are active [1].
- Mevalonic_Acid: level 1 if S_19 = 1 and S_24 = 1; otherwise 0
   inputs: HMG_CoA (activates), HMG_CoA_Reductase (activates)
   HMG-CoA reductase and HMG-CoA activates mevalonic acid [1].
- Dimethyl_allyl_pyrophosphate: level 1 if S_4 = 1; otherwise 0
   inputs: Isopentenyl_pyrophosphate (activates)
   Isopentenyl pyrophosphate activates dimethyl allylpyrophosphate [1].
- FPP_Synthase_RNA: level 1 if S_34 = 1; otherwise 0
   inputs: FPP_Synthase_gene (activates)
   FPP synthase gene activates FPP synthase RNA [1].
- Septdehydrocholesterol: level 1 if S_25 = 1; otherwise 0
   inputs: Lanosterol (activates)
   Lanosterol activates septdehydrocholesterol [1].
- HMG_CoA_Reductase: level 1 if S_26 = 1 and not (S_7 = 1); otherwise 0
   inputs: HMG_CoA_Reductase_RNA (activates), Statins (inhibits)
   HMG CoA reductase RNA activates HMG CoA reductase; statins deactivates HMG CoA reductase and is dominant over HMG CoA reductase RNA [1].
- Lanosterol: level 1 if S_32 = 1; otherwise 0
   inputs: Squaline (activates)
   Squalene actives lanosterol [1].
- HMG_CoA_Reductase_RNA: level 1 if S_2 = 1; otherwise 0
   inputs: HMG_CoA_Reductase_gene (activates)
   HMG CoA reductase gene activates HMG CoA reductase [1].
- HMG_CoA_Synthase_gene: level 1 if S_13 = 1; otherwise 0
   inputs: mSREBP (activates)
   Mature SREBP activates HMG CoA synthase gene [4].
- Mevalonyl_pyrophosphate: level 1 if S_20 = 1; otherwise 0
   inputs: Mevalonic_Acid (activates)
   Mevalonic acid activates mevalonyl pyrophosphate [1].
- Acetyl_CoA: level 1 if S_29 = 1; otherwise 0
   inputs: Acetyl_CoA (activates)
   Acetyl CoA activates itself [1].
- Cyp51_RNA: level 1 if S_12 = 1; otherwise 0
   inputs: Cyp51_gene (activates)
   The CYP 51 gene activates CYP 51 mRNA [1].
- Farnesyl_pyrophosphate: level 1 if S_3 = 1 and not (S_18 = 1); otherwise 0
   inputs: Geranyl_pyrophosphate (activates), FPP_Synthase (inhibits)
   Farnesyl pyrophosphate is activated when geranyl pyrophosphate is active and not FPP synthase [1].
- Squaline: level 1 if S_31 = 1; otherwise 0
   inputs: Farnesyl_pyrophosphate (activates)
   Farnesyl pyrophosphate activates squaline [1].
- Acetyl_CoA_acetyltransferase_gene: level 1 if S_13 = 1; otherwise 0
   inputs: mSREBP (activates)
   Mature SREBP activates the acetyl CoA acetyltransferase gene [1].
- FPP_Synthase_gene: level 1 if S_13 = 1; otherwise 0
   inputs: mSREBP (activates)
   Mature SREBP activates FPP synthase gene [1].